Olfr186 (MGI:MGI:3030020)
GO-CAM causal activity model. Organism: Mus musculus.

Annotated activities:
- Or5h18 acts causally upstream of or within G protein-coupled receptor signaling pathway [sequence alignment: PMID 14611657]
- Or5h18 acts causally upstream of or within sensory perception of smell [sequence alignment: PMID 14611657]
- Or5h18 has olfactory receptor activity [sequence alignment: PMID 14611657]
Other statements:
- Or5h18 (located in membrane) [sequence alignment: PMID 14611657]